RNF167 (ring finger protein 167)
Signalling relations curated in SPIKE. Organism: Homo sapiens.

- Interacts with: UBE2E3 (Y2H) [PMID 19690564]; UBE2D2 (Y2H) [PMID 19690564]; UBE2D1 (Y2H) [PMID 19690564]; UBE2E1 (Y2H) [PMID 19690564]; UBE2D3 (Y2H) [PMID 19690564]; UBE2D4 (Y2H) [PMID 19690564]; CCDC59 (Y2H) [PMID 17145710, 17353931]; UBE2M (Y2H) [PMID 17145710, 17353931]; PHYH (Y2H) [PMID 17145710, 17353931]; ZMYND10 (Y2H) [PMID 19690564]